MNXR192772: 3-mercaptopyruvate sulfurtransferase

Reaction: hydrogen sulfide (MNXM1366460) + H(+) (MNXM1) + Thioredoxin disulfide (MNXM729077) + [Protein]-L-cysteine (MNXM73306) = [Protein]-S-sulfanyl-L-cysteine (MNXM163257) + Thioredoxin (MNXM741334)
Mass and charge balanced.
EC numbers: 2.8.1.2 (3-mercaptopyruvate sulfurtransferase)

The same reaction in each source database:
- KEGG R12690: [Protein]-S-sulfanyl-L-cysteine + Thioredoxin <=> Hydrogen sulfide + [Protein]-L-cysteine + Thioredoxin disulfide
